Relations of Homo sapiens CCAR1 in PhosphoSitePlus, through Pathway Commons

CCAR1 has its phosphorylation controlled by DCLK1 [PMID 17081983, 35522902].